Source: MetaCyc pathway diagram

Processes:
1. ATP + thr => L-threonine 3-O-phosphate + H+ + ADP
   catalysed by: PduX
2. L-threonine 3-O-phosphate + H+ => (R)-1-amino-2-propanol O-2-phosphate + CO2
   catalysed by: CobC; CobD

The pathway described above is: aminopropanol phosphate biosynthesis I

Identifier: PWY-5443
